Class: enzyme

Ligands:
1. compound 35 [PMID: 23916259] (inhibitor, inhibition; pIC50 6.6; human; PMID 23916259)

Target: Microtubule associated serine/threonine kinase 3
Family: MAST family
Genes: human MAST3; mouse Mast3; rat Mast3